PRKCB (Homo sapiens): relations recorded in INOH
Pathway Commons derived these pairs by rule from the database's reactions. Any PMIDs belong to those reactions, and may not test the pair. Where INOH names a whole class, such as kinases, every member is listed, tested or not.

PRKCB controls phosphorylation of AKT1 [PMID 8978681, 9228007, 9445477, 9690513, 9722592, 10377409 and 1346 more]; AKT2 [PMID 15996891, 16303314]; AKT3 [PMID 15996891, 16303314].